MASTL: pathway-derived functional interactions
Reactome functional interaction network. Organism: Homo sapiens.

- MASTL acts on [catalysis] ARPP19, ENSA.
- MASTL is acted on by [catalysis] CCNB1, CDK1.